Organism: Bos taurus
Type: enzyme
EC: 2.3.1.61
General function: Energy production and conversion
Specific function: Dihydrolipoamide succinyltransferase (E2) component of the 2-oxoglutarate dehydrogenase complex (By similarity). The 2-oxoglutarate dehydrogenase complex catalyzes the overall conversion of 2-oxoglutarate to succinyl-CoA and CO(2) (By similarity). The 2-oxoglutarate dehydrogenase complex is mainly active in the mitochondrion. A fraction of the 2-oxoglutarate dehydrogenase complex also localizes in the nucleus and is required for lysine succinylation of histones: associates with KAT2A on chromatin and provides succinyl-CoA to histone succinyltransferase KAT2A (By similarity).

## Reactions
Oxoadipic acid + Coenzyme A => Glutaryl-CoA + Carbon dioxide

## Associated metabolites
Succinyl-CoA; Lipoic acid

## Pathways
Amino-acid degradation; Glutaryl-CoA from L-lysine: step 6/6; L-lysine degradation via saccharopine pathway

Protein: Dihydrolipoyllysine-residue succinyltransferase component of 2-oxoglutarate dehydrogenase complex, mitochondrial (gene DLST, UniProt P11179, BMDBP00628)